Drug: Olanzapine and fluoxetine hydrochloride
KEGG drug D10206
Also called: Symbyax (TN)

## Properties
  Component: Olanzapine, Fluoxetine hydrochloride

## Efficacy
  Antidepressant

## Diseases
  Bipolar disorder
  Major depressive disorder

## Classification
  Anatomical Therapeutic Chemical (ATC) classification > N NERVOUS SYSTEM > N06 PSYCHOANALEPTICS > N06C PSYCHOLEPTICS AND PSYCHOANALEPTICS IN COMBINATION > N06CA Antidepressants in combination with psycholeptics > N06CA03 Fluoxetine and psycholeptics
  USP drug classification > Antidepressants > Antidepressants, Other > Fluoxetine Hydrochloride/ Olanzapine

## Comment
  Treatment of depressive
  ATC code: N06CA03
  Product: D10206<US>

## Cross-references
  PubChem: 163312237
